Organism: Cereibacter sphaeroides (Rhodobacter sphaeroides)

Member: Fructose-1,6-bisphosphatase class 1 1, gene fbp1, UniProt P27994, EC 3.1.3.11
  beta-D-fructose 1,6-bisphosphate + H2O = beta-D-fructose 6-phosphate + phosphate [RHEA:11064]
  Cofactors: Mg(2+)
  Regulation: Fructose-1,6-bisphosphatase II is not light-activated.
  Location: Cytoplasm
  Evidence for the pathway: by sequence model
Member: Fructose-1,6-bisphosphatase class 1 2, gene fbp2, UniProt P22780, EC 3.1.3.11
  beta-D-fructose 1,6-bisphosphate + H2O = beta-D-fructose 6-phosphate + phosphate [RHEA:11064]
  Cofactors: Mg(2+)
  Regulation: Fructose-1,6-bisphosphatase II is not light-activated.
  Location: Cytoplasm
  Evidence for the pathway: by sequence model

Pathway: gluconeogenesis (carbohydrate biosynthesis) in Cereibacter sphaeroides (Rhodobacter sphaeroides).
